L-arabinose degradation V (MetaCyc pathway; reactions matched in BKMS-react)

1. L-arabinose + NAD+ = L-arabinono-1,4-lactone + NADH + H+
   enzyme: D-arabinose 1-dehydrogenase (NAD+) (EC 1.1.1.116) [Saccharomyces cerevisiae S288C ARA2]; D-xylose 1-dehydrogenase (EC 1.1.1.175); L-arabinose 1-dehydrogenase [NAD(P)+] (EC 1.1.1.376); L-arabinose 1-dehydrogenase (EC 1.1.1.46); D-galactose 1-dehydrogenase (EC 1.1.1.48)
   note: natural substrates
   ids: KEGG R01757; MetaCyc L-ARABINOSE-1-DEHYDROGENASE-RXN,RXN-8774_WOP; SABIO-RK 1856; BRENDA BR29309,BR51098_WOP
2. alpha-L-arabinopyranose + NADP+ = L-arabinono-1,4-lactone + NADPH + H+
   enzyme: galactose 1-dehydrogenase (NADP+) (EC 1.1.1.120) [Homo sapiens DHDH; Mus musculus Dhdh]; D-xylose 1-dehydrogenase (NADP+, D-xylono-1,5-lactone-forming) (EC 1.1.1.179) [Homo sapiens DHDH; Mus musculus Dhdh]; L-arabinose 1-dehydrogenase [NAD(P)+] (EC 1.1.1.376); L-arabinose 1-dehydrogenase (EC 1.1.1.46)
   note: natural substrates
   ids: MetaCyc RXN-21507,RXN-8774; SABIO-RK 14861; BRENDA BR51098,BS187097,BS187101
3. 2-dehydro-3-deoxy-L-lyxonate + NAD+ = 2,4-didehydro-3-deoxy-L-lyxonate + NADH + H+
   enzyme: 2-dehydro-3-deoxy-L-rhamnonate dehydrogenase (NAD+) (EC 1.1.1.401)
   note: The reaction was catalyzed by the product of the C785_RS13675 gene of |FRAME: TAX-863372|e |CITS: [30655589]|.; natural substrates
   ids: MetaCyc RXN-22814; BRENDA BS436756
4. Glycolate + Pyruvate <=> 5-Hydroxy-2,4-dioxopentanoate + H2O
   enzyme:  (EC 3.7.1); 2,4-didehydro-3-deoxy-L-rhamnonate hydrolase (EC 3.7.1.26)
   note: natural substrates
   ids: KEGG R01335; MetaCyc RXN-22815
5. L-arabinofuranose = L-arabinopyranose
   enzyme: no enzyme assigned
   note: natural substrates
   ids: MetaCyc RXN-14809
6. L-arabinono-1,4-lactone + H2O = L-arabinonate
   enzyme: L-arabinonolactonase (EC 3.1.1.15); xylono-1,4-lactonase (EC 3.1.1.68)
   note: natural substrates
   ids: KEGG R02526; MetaCyc L-ARABINONOLACTONASE-RXN; BRENDA BR10646
7. L-Arabinonate = 2-dehydro-3-deoxy-L-arabinonate + H2O
   enzyme: L-Arabinonate dehydratase (EC 4.2.1.25); D-fuconate dehydratase (EC 4.2.1.67); L-fuconate dehydratase (EC 4.2.1.68) [Homo sapiens ENOSF1]
   note: natural substrates
   ids: KEGG R02522; MetaCyc L-ARABINONATE-DEHYDRATASE-RXN; BRENDA BR407
Gene names in square brackets are Swiss-Prot proteins with that EC number.